MNXR101247: Leukotriene C4 carboxypeptidase

Reaction: Leukotriene F4 cytosol + glycine = leukotriene C4 + H2O
Mass and charge balanced.
Compounds:
- Leukotriene F4 cytosol (MNXM1104641; biggM:leuktrF4), C28H42N2O8S, charge -2, SMILES CCCCC/C=C\C/C=C\C=C\C=C\[C@@H](SC[C@H](NC(=O)CC[C@@H]([NH3+])C(=O)[O-])C(=O)[O-])[C@@H](O)CCCC(=O)[O-]
- glycine (MNXM29; chebi:57305), C2H5NO2, charge 0, SMILES [NH3+]CC(=O)[O-]
- leukotriene C4 (MNXM1371560; chebi:57973), C30H45N3O9S, charge -2, SMILES CCCCC/C=C\C/C=C\C=C\C=C\[C@@H](SC[C@H](NC(=O)CC[C@H]([NH3+])C(=O)[O-])C(=O)NCC(=O)[O-])[C@@H](O)CCCC(=O)[O-]
- H2O (WATER; mnx:WATER), H2O, charge 0, SMILES [H]O[H]

The same reaction in each source database:
- BiGG LTC4CP (Leukotriene C4 carboxypeptidase): Glycine + Leukotriene F4 cytosol = H2O H2O + Leukotriene C4 ER
